Curated chemical-gene interactions, Comparative Toxicogenomics Database (part 10 of 72)
Organism: Homo sapiens

- [Air Pollutants results in increased abundance of the compound analog] which results in decreased expression of CCDC85C mRNA (PMID 38156290)
- [Air Pollutants results in increased abundance of the compound] which results in decreased expression of CCDC85C mRNA (PMID 38156290)
- [Gasoline results in increased abundance of [the compound co-treated with Polycyclic Aromatic Hydrocarbons]] which results in decreased expression of CCDC85C mRNA (PMID 29432896)
- [Air Pollutants results in increased abundance of the compound analog] which results in decreased expression of CCDC88B mRNA (PMID 38156290)
- [Air Pollutants results in increased abundance of the compound] which results in decreased expression of CCDC88B mRNA (PMID 38156290)
- [Air Pollutants results in increased abundance of the compound] which results in increased expression of CCDC88C mRNA (PMID 37586242)
- [Air Pollutants results in increased abundance of the compound] which results in decreased expression of CCDC9 mRNA (PMID 38156290)
- 2-methyl-2H-pyrazole-3-carboxylic acid (2-methyl-4-o-tolylazophenyl)amide inhibits the reaction [the compound results in increased expression of CCDC90B mRNA] (PMID 28655636)
- [Air Pollutants results in increased abundance of the compound] which results in decreased expression of CCDC90B mRNA (PMID 37586242)
- [Air Pollutants results in increased abundance of the compound analog] which results in increased expression of CCDC91 mRNA (PMID 38156290)
- [Air Pollutants results in increased abundance of the compound] which results in increased expression of CCDC91 mRNA (PMID 38156290)
- [[Gasoline co-treated with isobutyl alcohol] results in increased abundance of [the compound co-treated with Polycyclic Aromatic Hydrocarbons]] which results in decreased expression of CCDC92 mRNA (PMID 29432896)
- [Air Pollutants results in increased abundance of the compound] which results in increased expression of CCDC93 mRNA (PMID 38156290)
- [[Gasoline co-treated with isobutyl alcohol] results in increased abundance of [the compound co-treated with Polycyclic Aromatic Hydrocarbons]] which results in decreased expression of CCDC93 mRNA (PMID 29432896)
- Acetylcysteine inhibits the reaction [the compound results in increased expression of CCL11 mRNA] (PMID 12576300)
- Acetylcysteine inhibits the reaction [the compound results in increased expression of CCL11 protein] (PMID 12576300)
- [the compound co-treated with IL13 protein] results in increased expression of CCL11 protein (PMID 12576300)
- prolinedithiocarbamate inhibits the reaction [the compound results in increased expression of CCL11 mRNA] (PMID 12576300)
- prolinedithiocarbamate inhibits the reaction [the compound results in increased expression of CCL11 protein] (PMID 12576300)
- IL13 protein affects the reaction [the compound results in increased expression of CCL18 protein] (PMID 16890758)
- [Air Pollutants results in increased abundance of the compound] which results in increased expression of CCL19 mRNA (PMID 37586242)
- 2-(2-amino-3-methoxyphenyl)-4H-1-benzopyran-4-one inhibits the reaction [the compound analog results in decreased secretion of CCL2 protein] (PMID 10919993)
- [[Air Pollutants results in increased abundance of the compound] co-treated with [TNF protein co-treated with IFNG protein]] results in increased secretion of CCL2 protein (PMID 32487172)
- [Air Pollutants results in increased abundance of the compound] which results in increased expression of CCL2 mRNA (PMID 25847963)
- [Air Pollutants results in increased abundance of the compound] which results in increased secretion of CCL2 protein (PMID 32487172)
- CSF3 mRNA promotes the reaction [the compound results in increased expression of CCL2 mRNA] (PMID 35798096)
- Glutathione inhibits the reaction [[the compound analog co-treated with Dermatophagoides pteronyssinus antigen p 1] results in increased secretion of CCL2 protein] (PMID 10919993)
- loliolide inhibits the reaction [the compound results in increased expression of CCL2 mRNA] (PMID 38203333)
- MIR6515 mRNA inhibits the reaction [the compound results in increased expression of CCL2 mRNA] (PMID 35798096)
- [the compound analog co-treated with Dermatophagoides pteronyssinus antigen p 1] results in increased expression of CCL2 mRNA (PMID 10919993)
- [the compound analog co-treated with Dermatophagoides pteronyssinus antigen p 1] results in increased secretion of CCL2 protein (PMID 10919993)
- Polymyxin B inhibits the reaction [the compound results in increased expression of CCL2 mRNA] (PMID 21652769)
- Resveratrol inhibits the reaction [the compound results in increased expression of CCL2 mRNA] (PMID 21652769)
- SB 203580 inhibits the reaction [the compound analog results in decreased secretion of CCL2 protein] (PMID 10919993)
- SB 203580 promotes the reaction [2-(2-amino-3-methoxyphenyl)-4H-1-benzopyran-4-one inhibits the reaction [the compound analog results in decreased secretion of CCL2 protein]] (PMID 10919993)
- sulforaphane inhibits the reaction [[Tobacco Smoke Pollution co-treated with the compound] results in increased expression of CCL2 mRNA] (PMID 32387680)
- sulforaphane metabolite inhibits the reaction [[Tobacco Smoke Pollution co-treated with the compound] results in increased expression of CCL2 mRNA] (PMID 32387680)
- [Tobacco Smoke Pollution co-treated with the compound] results in increased expression of CCL2 mRNA (PMID 32387680)
- [Vehicle Emissions results in increased abundance of the compound] which results in increased expression of CCL2 mRNA (PMID 28013216)
- [Air Pollutants results in increased abundance of the compound analog] which results in increased expression of CCL20 mRNA (PMID 38156290)
- [Air Pollutants results in increased abundance of the compound] which results in increased expression of CCL20 mRNA (PMID 26382838)
- [[Gasoline co-treated with 1-Butanol] results in increased abundance of [the compound co-treated with Polycyclic Aromatic Hydrocarbons]] which results in increased expression of CCL20 mRNA (PMID 29432896)
- [Air Pollutants results in increased abundance of the compound] which results in increased expression of CCL21 mRNA (PMID 37586242)
- CD80 protein affects the reaction [the compound analog promotes the reaction [Dermatophagoides pteronyssinus antigen p 1 results in increased expression of CCL22 protein]] (PMID 12023397)
- CD86 protein affects the reaction [the compound analog promotes the reaction [Dermatophagoides pteronyssinus antigen p 1 results in increased expression of CCL22 protein]] (PMID 12023397)
- the compound inhibits the reaction [Lipopolysaccharides results in increased expression of CCL4 mRNA] (PMID 14966191)
- 2-(2-amino-3-methoxyphenyl)-4H-1-benzopyran-4-one inhibits the reaction [the compound analog results in increased secretion of CCL5 protein] (PMID 10919993)
- [[Air Pollutants results in increased abundance of the compound] co-treated with [TNF protein co-treated with IFNG protein]] results in increased secretion of CCL5 protein (PMID 32487172)
- [Air Pollutants results in increased abundance of the compound] which results in increased secretion of CCL5 protein (PMID 32487172)
- Glutathione inhibits the reaction [[the compound analog co-treated with Dermatophagoides pteronyssinus antigen p 1] results in increased secretion of CCL5 protein] (PMID 10919993)
- Glutathione inhibits the reaction [the compound analog results in increased secretion of CCL5 protein] (PMID 10919993)
- [the compound analog co-treated with Dermatophagoides pteronyssinus antigen p 1] results in increased expression of CCL5 mRNA (PMID 10919993)
- [the compound analog co-treated with Dermatophagoides pteronyssinus antigen p 1] results in increased secretion of CCL5 protein (PMID 10919993)
- the compound inhibits the reaction [Poly I-C results in increased expression of CCL5] (PMID 24709138)
- SB 203580 inhibits the reaction [the compound analog results in increased secretion of CCL5 protein] (PMID 10919993)
- SB 203580 promotes the reaction [2-(2-amino-3-methoxyphenyl)-4H-1-benzopyran-4-one inhibits the reaction [the compound analog results in decreased secretion of CCL5 protein]] (PMID 10919993)
- [Air Pollutants results in increased abundance of the compound analog] which results in decreased expression of CCM2 mRNA (PMID 38156290)
- [Air Pollutants results in increased abundance of the compound] which results in decreased expression of CCM2 mRNA (PMID 38156290)
- [[Gasoline co-treated with 1-Butanol] results in increased abundance of [the compound co-treated with Polycyclic Aromatic Hydrocarbons]] which results in increased expression of CCN1 mRNA (PMID 29432896)
- oxidized-L-alpha-1-palmitoyl-2-arachidonoyl-sn-glycero-3-phosphorylcholine promotes the reaction [the compound affects the expression of CCN1 mRNA] (PMID 17655762)
- the compound promotes the reaction [oxidized-L-alpha-1-palmitoyl-2-arachidonoyl-sn-glycero-3-phosphorylcholine affects the expression of CCN1 mRNA] (PMID 17655762)
- [Air Pollutants results in increased abundance of the compound analog] which results in decreased expression of CCN2 mRNA (PMID 38156290)
- [Air Pollutants results in increased abundance of the compound] which results in decreased expression of CCN2 mRNA (PMID 37586242, 38156290)
- [[Gasoline co-treated with Ethanol] results in increased abundance of [the compound co-treated with Polycyclic Aromatic Hydrocarbons]] which results in decreased expression of CCN2 mRNA (PMID 29432896)
- [[Gasoline co-treated with isobutyl alcohol] results in increased abundance of [the compound co-treated with Polycyclic Aromatic Hydrocarbons]] which results in decreased expression of CCN2 mRNA (PMID 29432896)
- [Gasoline results in increased abundance of [the compound co-treated with Polycyclic Aromatic Hydrocarbons]] which results in decreased expression of CCN2 mRNA (PMID 29432896)
- [Vehicle Emissions results in increased abundance of the compound] which results in decreased expression of CCN2 mRNA (PMID 38156290)
- [Air Pollutants results in increased abundance of the compound] which results in decreased expression of CCN3 mRNA (PMID 37586242)
- [Air Pollutants results in increased abundance of the compound analog] which results in decreased expression of CCN5 mRNA (PMID 38156290)
- [Air Pollutants results in increased abundance of the compound] which results in decreased expression of CCN5 mRNA (PMID 38156290)
- [Air Pollutants results in increased abundance of the compound] which results in increased expression of CCNA1 mRNA (PMID 38156290)
- [Air Pollutants results in increased abundance of the compound] which results in decreased expression of CCNA2 mRNA (PMID 37586242, 38156290)
- [Air Pollutants results in increased abundance of the compound] which results in decreased expression of CCNB1 mRNA (PMID 37586242, 38156290)
- [Air Pollutants results in increased abundance of the compound analog] which results in increased expression of CCNB1IP1 mRNA (PMID 38156290)
- [Air Pollutants results in increased abundance of the compound] which results in increased expression of CCNB1IP1 mRNA (PMID 38156290)
- [Air Pollutants results in increased abundance of the compound] which results in decreased expression of CCNB2 mRNA (PMID 38156290)
- [Air Pollutants results in increased abundance of the compound analog] which results in decreased expression of CCND1 mRNA (PMID 38156290)
- [Air Pollutants results in increased abundance of the compound] which results in decreased expression of CCND1 mRNA (PMID 38156290)
- CCND1 protein polymorphism affects the susceptibility to the compound (PMID 19750108)
- hyperoside inhibits the reaction [the compound results in decreased expression of CCND1 protein] (PMID 38848825)
- [the compound results in increased expression of MIR21] which results in increased expression of CCND1 (PMID 35304817)
- [the compound results in increased phosphorylation of STAT3 protein] which results in increased expression of CCND1 (PMID 35304817)
- [Polystyrenes results in increased abundance of the compound] which results in increased expression of CCND1 mRNA (PMID 31756791)
- tanshinone inhibits the reaction [the compound results in increased expression of CCND1 protein] (PMID 35304817)
- [Vehicle Emissions results in increased abundance of the compound] which results in decreased expression of CCND1 mRNA (PMID 38156290)
- [Air Pollutants results in increased abundance of the compound analog] which results in decreased expression of CCND2 mRNA (PMID 38156290)
- [Air Pollutants results in increased abundance of the compound] which results in decreased expression of CCND2 mRNA (PMID 38156290)
- [Air Pollutants results in increased abundance of the compound] which results in increased expression of CCND2 mRNA (PMID 37586242)
- [[Gasoline co-treated with 1-Butanol] results in increased abundance of [the compound co-treated with Polycyclic Aromatic Hydrocarbons]] which results in increased expression of CCND2 mRNA (PMID 29432896)
- [[Gasoline co-treated with Ethanol] results in increased abundance of [the compound co-treated with Polycyclic Aromatic Hydrocarbons]] which results in increased expression of CCND2 mRNA (PMID 29432896)
- [[Gasoline co-treated with isobutyl alcohol] results in increased abundance of [the compound co-treated with Polycyclic Aromatic Hydrocarbons]] which results in increased expression of CCND2 mRNA (PMID 29432896)
- [Gasoline results in increased abundance of [the compound co-treated with Polycyclic Aromatic Hydrocarbons]] which results in increased expression of CCND2 mRNA (PMID 29432896)
- [Vehicle Emissions results in increased abundance of the compound] which results in increased expression of CCND2 mRNA (PMID 36877189)
- [Polystyrenes results in increased abundance of the compound] which results in increased expression of CCND3 protein (PMID 31756791)
- [Vehicle Emissions results in increased abundance of the compound] which results in increased expression of CCND3 mRNA (PMID 36877189)
- [Air Pollutants results in increased abundance of the compound] which results in decreased expression of CCNDBP1 mRNA (PMID 37586242)
- hyperoside inhibits the reaction [the compound results in decreased expression of CCNE1 protein] (PMID 38848825)
- [Polystyrenes results in increased abundance of the compound] which results in increased expression of CCNE1 mRNA (PMID 31756791)
- [Polystyrenes results in increased abundance of the compound] which results in increased expression of CCNE1 protein (PMID 31756791)
- [Air Pollutants results in increased abundance of the compound] which results in decreased expression of CCNE2 mRNA (PMID 37586242)
- [Air Pollutants results in increased abundance of the compound] which results in decreased expression of CCNF mRNA (PMID 38156290)
- [Air Pollutants results in increased abundance of the compound] which results in decreased expression of CCNG1 mRNA (PMID 37586242)
- [Air Pollutants results in increased abundance of the compound] which results in decreased expression of CCNH mRNA (PMID 37586242)
- [Air Pollutants results in increased abundance of the compound] which results in increased expression of CCNI mRNA (PMID 38200189)
- 2-methyl-2H-pyrazole-3-carboxylic acid (2-methyl-4-o-tolylazophenyl)amide inhibits the reaction [the compound results in increased expression of CCNJ mRNA] (PMID 28655636)
- [Air Pollutants results in increased abundance of the compound] which results in increased expression of CCNJ mRNA (PMID 38156290)
- [Air Pollutants results in increased abundance of the compound] which results in increased expression of CCNK mRNA (PMID 37586242)
- [[Gasoline co-treated with Ethanol] results in increased abundance of [the compound co-treated with Polycyclic Aromatic Hydrocarbons]] which results in decreased expression of CCNY mRNA (PMID 29432896)
- [Gasoline results in increased abundance of [the compound co-treated with Polycyclic Aromatic Hydrocarbons]] which results in decreased expression of CCNY mRNA (PMID 29432896)
- [Gasoline results in increased abundance of [the compound co-treated with Polycyclic Aromatic Hydrocarbons]] which results in increased expression of CCP110 mRNA (PMID 29432896)
- [Air Pollutants results in increased abundance of the compound analog] which results in increased expression of CCPG1 mRNA (PMID 38156290)
- [Air Pollutants results in increased abundance of the compound] which results in increased expression of CCPG1 mRNA (PMID 38156290)
- Dexamethasone inhibits the reaction [the compound results in increased expression of CCR7 protein] (PMID 28463086)
- dihydroxy-vitamin D3 inhibits the reaction [the compound results in increased expression of CCR7 protein] (PMID 28463086)
- [Vehicle Emissions results in increased abundance of the compound] which results in decreased expression of CCSER2 mRNA (PMID 36877189)
- oxidized-L-alpha-1-palmitoyl-2-arachidonoyl-sn-glycero-3-phosphorylcholine promotes the reaction [the compound affects the expression of CCT2 mRNA] (PMID 17655762)
- the compound promotes the reaction [oxidized-L-alpha-1-palmitoyl-2-arachidonoyl-sn-glycero-3-phosphorylcholine affects the expression of CCT2 mRNA] (PMID 17655762)
- [Gasoline results in increased abundance of [the compound co-treated with Polycyclic Aromatic Hydrocarbons]] which results in decreased expression of CCT6P3 mRNA (PMID 29432896)
- [Air Pollutants results in increased abundance of the compound] which results in decreased expression of CCT7 mRNA (PMID 37586242)
- oxidized-L-alpha-1-palmitoyl-2-arachidonoyl-sn-glycero-3-phosphorylcholine promotes the reaction [the compound affects the expression of CCT7 mRNA] (PMID 17655762)
- the compound promotes the reaction [oxidized-L-alpha-1-palmitoyl-2-arachidonoyl-sn-glycero-3-phosphorylcholine affects the expression of CCT7 mRNA] (PMID 17655762)
- [Air Pollutants results in increased abundance of the compound] which results in decreased expression of CD109 mRNA (PMID 38156290)
- [Air Pollutants results in increased abundance of the compound analog] which results in decreased expression of CD109-AS1 mRNA (PMID 38156290)
- [Air Pollutants results in increased abundance of the compound] which results in decreased expression of CD109-AS1 mRNA (PMID 38156290)
- [Air Pollutants results in increased abundance of the compound analog] which results in decreased expression of CD14 mRNA (PMID 38156290)
- [Air Pollutants results in increased abundance of the compound] which results in decreased expression of CD14 mRNA (PMID 38156290, 38200189)
- [Air Pollutants results in increased abundance of the compound] which results in decreased expression of CD151 mRNA (PMID 38156290)
- [Air Pollutants results in increased abundance of the compound analog] which results in decreased expression of CD164L2 mRNA (PMID 38156290)
- [Air Pollutants results in increased abundance of the compound] which results in decreased expression of CD164L2 mRNA (PMID 38156290)
- [[Vehicle Emissions results in increased abundance of the compound] which co-treated with Allergens] results in increased expression of CD1A mRNA (PMID 38851342)
- [[Vehicle Emissions results in increased abundance of the compound] which co-treated with Allergens] results in increased expression of CD1B mRNA (PMID 38851342)
- [Air Pollutants results in increased abundance of the compound analog] which results in decreased expression of CD1D mRNA (PMID 38156290)
- [Air Pollutants results in increased abundance of the compound] which results in decreased expression of CD1D mRNA (PMID 38156290)
- [Air Pollutants results in increased abundance of the compound analog] which results in decreased expression of CD200 mRNA (PMID 38156290)
- [Air Pollutants results in increased abundance of the compound] which results in decreased expression of CD200 mRNA (PMID 38156290)
- [Air Pollutants results in increased abundance of the compound] which results in increased expression of CD226 mRNA (PMID 37586242)
- [Air Pollutants results in increased abundance of the compound analog] which results in decreased expression of CD24 mRNA (PMID 38156290)
- [Air Pollutants results in increased abundance of the compound] which results in decreased expression of CD24 mRNA (PMID 38156290)
- [[Gasoline co-treated with isobutyl alcohol] results in increased abundance of [the compound co-treated with Polycyclic Aromatic Hydrocarbons]] which results in decreased expression of CD24 mRNA (PMID 29432896)
- [Air Pollutants results in increased abundance of the compound analog] which results in increased expression of CD274 mRNA (PMID 38156290)
- [Air Pollutants results in increased abundance of the compound] which results in increased expression of CD274 mRNA (PMID 38156290)
- [Air Pollutants results in increased abundance of the compound] which results in decreased expression of CD276 mRNA (PMID 38156290)
- [[Gasoline co-treated with 1-Butanol] results in increased abundance of [the compound co-treated with Polycyclic Aromatic Hydrocarbons]] which results in increased expression of CD276 mRNA (PMID 29432896)
- [Gasoline results in increased abundance of [the compound co-treated with Polycyclic Aromatic Hydrocarbons]] which results in increased expression of CD276 mRNA (PMID 29432896)
- [Vehicle Emissions results in increased abundance of the compound] which results in decreased expression of CD276 mRNA (PMID 36877189)
- [Air Pollutants results in increased abundance of the compound] which results in decreased expression of CD2BP2 mRNA (PMID 35653832)
- oxidized-L-alpha-1-palmitoyl-2-arachidonoyl-sn-glycero-3-phosphorylcholine promotes the reaction [the compound affects the expression of CD2BP2 mRNA] (PMID 17655762)
- the compound promotes the reaction [oxidized-L-alpha-1-palmitoyl-2-arachidonoyl-sn-glycero-3-phosphorylcholine affects the expression of CD2BP2 mRNA] (PMID 17655762)
- [Air Pollutants results in increased abundance of the compound analog] which results in decreased expression of CD320 mRNA (PMID 38156290)
- [Air Pollutants results in increased abundance of the compound] which results in decreased expression of CD320 mRNA (PMID 38156290)
- [Air Pollutants results in increased abundance of the compound] which results in increased expression of CD3G mRNA (PMID 37586242)
- GSTM1 mutant form promotes the reaction [the compound results in increased expression of CD40] (PMID 21169129)
- HBA1 alternative form promotes the reaction [the compound results in increased expression of CD40] (PMID 21169129)
- the compound affects the reaction [CD40 protein affects the expression of IL18 protein] (PMID 34678319)
- oxidized-L-alpha-1-palmitoyl-2-arachidonoyl-sn-glycero-3-phosphorylcholine promotes the reaction [the compound affects the expression of CD44 mRNA] (PMID 17655762)
- the compound promotes the reaction [oxidized-L-alpha-1-palmitoyl-2-arachidonoyl-sn-glycero-3-phosphorylcholine affects the expression of CD44 mRNA] (PMID 17655762)
- [Vehicle Emissions results in increased abundance of the compound] which results in increased expression of CD46 mRNA (PMID 36877189)
- [Air Pollutants results in increased abundance of the compound] which results in increased expression of CD52 mRNA (PMID 37586242)
- [Air Pollutants results in increased abundance of the compound] which results in increased expression of CD55 mRNA (PMID 38156290)
- [Air Pollutants results in increased abundance of the compound] which results in decreased expression of CD59 mRNA (PMID 37586242)
- [Air Pollutants results in increased abundance of the compound] which affects the methylation of CD6 gene (PMID 35835166)
- [Air Pollutants results in increased abundance of the compound] which results in decreased expression of CD63 mRNA (PMID 37586242)
- [[Gasoline co-treated with isobutyl alcohol] results in increased abundance of [the compound co-treated with Polycyclic Aromatic Hydrocarbons]] which results in increased expression of CD63 mRNA (PMID 29432896)
- [Air Pollutants results in increased abundance of the compound] which results in decreased expression of CD68 mRNA (PMID 38200189)
- [Air Pollutants results in increased abundance of the compound] which results in increased expression of CD68 mRNA (PMID 38156290)
- [Air Pollutants results in increased abundance of the compound] which results in increased expression of CD7 mRNA (PMID 37586242)
- 2-methyl-2H-pyrazole-3-carboxylic acid (2-methyl-4-o-tolylazophenyl)amide inhibits the reaction [the compound results in increased expression of CD74 mRNA] (PMID 28655636)
- [Air Pollutants results in increased abundance of the compound] which results in decreased expression of CD74 mRNA (PMID 38200189)
- [Air Pollutants results in increased abundance of the compound] which results in increased expression of CD74 mRNA (PMID 37586242)
- [[Gasoline co-treated with Ethanol] results in increased abundance of [the compound co-treated with Polycyclic Aromatic Hydrocarbons]] which results in increased expression of CD74 mRNA (PMID 29432896)
- [Air Pollutants results in increased abundance of the compound] which results in increased expression of CD79A mRNA (PMID 37586242)
- [Air Pollutants results in increased abundance of the compound] which results in increased expression of CD79B mRNA (PMID 37586242)
- GSTM1 mutant form promotes the reaction [the compound results in increased expression of CD80] (PMID 21169129)
- HBA1 alternative form promotes the reaction [the compound results in increased expression of CD80] (PMID 21169129)
- [Vehicle Emissions results in increased abundance of the compound] inhibits the reaction [Allergens results in increased expression of CD80 mRNA] (PMID 38851342)
- [Air Pollutants results in increased abundance of the compound] which affects the methylation of CD81 gene (PMID 29935799)
- [Vehicle Emissions results in increased abundance of the compound] which results in decreased expression of CD81 mRNA (PMID 36877189)
- [Air Pollutants results in increased abundance of the compound analog] which results in decreased expression of CD82 mRNA (PMID 38156290)
- [Air Pollutants results in increased abundance of the compound] which results in decreased expression of CD82 mRNA (PMID 38156290)
- Dexamethasone inhibits the reaction [the compound results in increased expression of CD83 protein] (PMID 28463086)
- dihydroxy-vitamin D3 inhibits the reaction [the compound results in increased expression of CD83 protein] (PMID 28463086)
- GSTM1 mutant form promotes the reaction [the compound results in increased expression of CD86] (PMID 21169129)
- HBA1 alternative form promotes the reaction [the compound results in increased expression of CD86] (PMID 21169129)
- NFE2L2 protein affects the reaction [the compound analog inhibits the reaction [Lipopolysaccharides results in increased expression of CD86 protein]] (PMID 16890772)
- the compound analog inhibits the reaction [CpG ODN 1826 results in increased expression of CD86 protein] (PMID 16890772)
- the compound analog inhibits the reaction [FSL-1 lipoprotein, synthetic results in increased expression of CD86 protein] (PMID 16890772)
- the compound analog inhibits the reaction [Lipopolysaccharides results in increased expression of CD86 protein] (PMID 16890772)
- the compound analog inhibits the reaction [Poly I-C results in increased expression of CD86 protein] (PMID 16890772)
- [Air Pollutants results in increased abundance of the compound] which results in decreased expression of CD9 mRNA (PMID 38156290)
- [[Gasoline co-treated with 1-Butanol] results in increased abundance of [the compound co-treated with Polycyclic Aromatic Hydrocarbons]] which results in increased expression of CD9 mRNA (PMID 29432896)
- [Gasoline results in increased abundance of [the compound co-treated with Polycyclic Aromatic Hydrocarbons]] which results in increased expression of CD9 mRNA (PMID 29432896)
- [Vehicle Emissions results in increased abundance of the compound] which results in increased expression of CD9 mRNA (PMID 36877189)
- [[Gasoline co-treated with isobutyl alcohol] results in increased abundance of [the compound co-treated with Polycyclic Aromatic Hydrocarbons]] which results in decreased expression of CD99L2 mRNA (PMID 29432896)
- [Gasoline results in increased abundance of [the compound co-treated with Polycyclic Aromatic Hydrocarbons]] which results in decreased expression of CD99L2 mRNA (PMID 29432896)
- [Air Pollutants results in increased abundance of the compound analog] which results in decreased expression of CDA mRNA (PMID 38156290)
- [Air Pollutants results in increased abundance of the compound] which results in decreased expression of CDA mRNA (PMID 38156290)
- [Air Pollutants results in increased abundance of the compound] which results in decreased expression of CDC123 mRNA (PMID 37586242)
- 2-methyl-2H-pyrazole-3-carboxylic acid (2-methyl-4-o-tolylazophenyl)amide inhibits the reaction [the compound results in increased expression of CDC14B mRNA] (PMID 28655636)
- [Air Pollutants results in increased abundance of the compound] which results in decreased expression of CDC16 mRNA (PMID 37586242)
- [[Gasoline co-treated with isobutyl alcohol] results in increased abundance of [the compound co-treated with Polycyclic Aromatic Hydrocarbons]] which results in decreased expression of CDC20 mRNA (PMID 29432896)
- [[Vehicle Emissions results in decreased abundance of the compound] which co-treated with Allergens] results in increased expression of CDC20 mRNA (PMID 38851342)
- [Air Pollutants results in increased abundance of the compound] which results in decreased expression of CDC20P1 mRNA (PMID 38156290)
- [Air Pollutants results in increased abundance of the compound] which results in decreased expression of CDC23 mRNA (PMID 37586242)
- [Air Pollutants results in increased abundance of the compound] which results in decreased expression of CDC25B mRNA (PMID 38156290)
- [Air Pollutants results in increased abundance of the compound] which results in decreased expression of CDC26 mRNA (PMID 37586242)

Compound: Particulate Matter (MeSH D052638)
